References for The Tetraspan Vesicle Membrane Protein (TVP) Family (TC 9.B.130)
============================================================

Abraham, C., L. Bai, and R.E. Leube. (2011). Synaptogyrin-dependent modulation of synaptic neurotransmission in Caenorhabditis elegans. Neuroscience 190: 75-88.
Chang, C.W., Y.T. Hsiao, and M.B. Jackson. (2021). Synaptophysin Regulates Fusion Pores and Exocytosis Mode in Chromaffin Cells. J. Neurosci. [Epub: Ahead of Print]
Gordon, S.L. and M.A. Cousin. (2014). The Sybtraps: control of synaptobrevin traffic by synaptophysin, α-synuclein and AP-180. Traffic 15: 245-254.
Hsiao, Y.T. and M.B. Jackson. (2022). Synaptophysin transmembrane domain III controls fusion pore dynamics in Ca-triggered exocytosis. Biophys. J. [Epub: Ahead of Print]
Hübner, K., R. Windoffer, H. Hutter, and R.E. Leube. (2002). Tetraspan vesicle membrane proteins: synthesis, subcellular localization, and functional properties. Int Rev Cytol 214: 103-159.
Knaus, P., B. Marquèze-Pouey, H. Scherer, and H. Betz. (1990). Synaptoporin, a novel putative channel protein of synaptic vesicles. Neuron. 5: 453-462.
White, D.N. and M.H.B. Stowell. (2021). Room for Two: The Synaptophysin/Synaptobrevin Complex. Front Synaptic Neurosci 13: 740318.
Woodbury, D.J. (1995). Evaluation of the evidence for ion channels in synaptic vesicles. Mol. Membr. Biol. 12: 165-171.